# CHEN_KO/WT_35S-WRKY6-9-PLANT_WRKY6-1MUTANT_UP

Organism: Arabidopsis thaliana
Source: PlantGSEA

Up-regulated expression of (KO/WT) Pi-starvation responsive genes in 35S:WRKY6-9 plants and the wrky6 1 mutants (Table S2 PubmedID:19934380)

Arabidopsis thaliana WRKY family comprises 74 members and some of them are involved in plant responses to biotic and abiotic stresses. This study demonstrated that WRKY6 is involved in Arabidopsis responses to low-Pi stress through regulating PHOSPHatE1 (PHO1) expression. WRKY6 overexpression lines, similar to the pho1 mutant, were more sensitive to low Pi stress and had lower Pi contents in shoots compared with wild-type seedlings and the wrky6-1 mutant. Immunoprecipitation assays demonstrated that WRKY6 can bind to two W-boxes of the PHO1 promoter. RNA gel blot and ¦Â-glucuronidase activity assays showed that PHO1 expression was repressed in WRKY6-overexpressing lines and enhanced in the wrky6-1 mutant. Low Pi treatment reduced WRKY6 binding to the PHO1 promoter, which indicates that PHO1 regulation by WRKY6 is Pi dependent and that low Pi treatment may release inhibition of PHO1 expression. Protein gel blot analysis showed that the decrease in WRKY6 protein induced by low Pi treatment was inhibited by a 26S proteosome inhibitor, MG132, suggesting that low Pi¨Cinduced release of PHO1 repression may result from 26S proteosome¨Cmediated proteolysis. In addition, WRKY42 also showed binding to W-boxes of the PHO1 promoter and repressed PHO1 expression. Our results demonstrate that WRKY6 and WRKY42 are involved in Arabidopsis responses to low Pi stress by regulation of PHO1 expression.

Genes (11):
- BHLH32 (basic helix-loop-helix 32)
- CAX3 (cation exchanger 3)
- G3Pp1 (putative glycerol-3-phosphate transporter 1)
- PHR1
- PHT1;6 (phosphate transporter 1;6)
- PLDP2 (phospholipase D P2)
- SPX1 (SPX domain-containing protein 1)
- SQD2 (sulfoquinovosyldiacylglycerol 2)
- VSP2 (vegetative storage protein 2)
- WRKY75 (WRKY DNA-binding protein 75)
- ZAT6 (6)

Authors: Liming Lai and Xijin Ge
Collection: Literature
